Succinic acid + Ubiquinone = Fumaric acid + Ubiquinol ( Arginine and Proline metabolism )

Organism: Homo sapiens
Source: INOH (Pathway Commons 12) MI0020676

Steps:

(1) Oxidation/reduction
Fumaric acid + Ubiquinol <=> Succinic acid + Ubiquinone
Location: cell
Catalyst: SDHB | SDHA
Where:
  Ubiquinone = ubiquinones
Follows, from another pathway: L-Arginino-succinic acid = L-Arginine + Fumaric acid ( Arginine and Proline metabolism )

Genes (2): SDHA, SDHB